Human sialic acid metabolism
Biosynthetic and genetic pathways related to sialic acid metabolism. Sjanie Huang, et al. J Biol Chem. 2026 Jun;302(6). PMC13214540, F1

Schematic overview of human sialic acid metabolism. Sialic acid (Sia) de novo biosynthesis is mainly achieved in the cytosol, whereas its activation to CMP-Sia occurs in the nucleus. CMP-Sia is translocated to the Golgi apparatus, where attachment to newly synthesized glycoconjugates takes place by the action of sialyltransferases. Besides de novo synthesis, Sia can be recycled from glycans through the lysosomal salvage pathway; lysosomal neuraminidases can cleave Sia residues from endocytosed glycoconjugates that are transported into the cytosol via SLC17A5, enabling their reuse in cellular processes. This can involve reactivation to CMP-Sia by CMAS or catabolism by NPL, the function of which is currently unknown. As a sidenote, CMP-Neu5Ac can be used to synthesize CMP-Neu5Gc by the CMAH enzyme. However, due to an irreversible inactivation of the human CMAH gene, the human body can only obtain Neu5Gc through dietary uptake. Gene abbreviations: GPI, glucose 6-phosphate isomerase; MPI, mannose phosphate isomerase; NANS, N-acetylneuraminate synthase; NANP, N-acetylneuraminate 9-phosphate; GFPT1/2, glutamine-fructose 6-phosphate transaminase half; GNPDA, glucosamine 6-phosphate deaminase; PGM3, phosphoglucomutase 3; AMDHD2, amidohydrolase domain containing 2; GPNAT1, glucosamine phosphate N-acetyltransferase 1; NAGK, N-acetylglucosamine kinase; RENBP, renin binding protein; NPL, N-acetylneuraminate lyase; UAP1, UDP-N-acetylglucosamine pyrophosphorylase 1; GNE, UDP-N-acetylglucosamine 2-epimerase/N-acetylmannosamine kinase; CMAS, cytidine monophosphate N-acetylneuraminic acid synthetase; CMAH, cytidine monophospho-N-acetylneuraminic acid hydroxylase; SLC35A1, solute carrier family 35 member A1; SLC17A5, solute carrier family 17 member 5. Active human genes are displayed in green, and inactive human genes are displayed in orange. Metabolite abbreviations: Glc-6P, glucose 6-phosphate; Fru-6P, fructose 6-phosphate; Man-6P, mannose 6-phosphate; KDN-9P, deaminated neuraminic acid 9-phosphate; KDN, deaminated neuraminic acid; GlcNAc-1P, N-acetylglucosamine 1-phosphate; GlcNAc-6P, N-acetylglucosamine 6-phosphate; GlcN-6P, glucosamine 6-phosphate; GlcNGc, N-glycolylglucosamine; ManNGc, N-glycolylmannosamine; Neu5Gc, N-glycolylneuraminic acid; GlcNAc, N-acetylglucosamine; UDP-GlcNAc, uridine-diphospho-N-acetylglucosamine; ManNAc, N-acetylmannosamine; ManNAc-6P, N-acetylmannosamine 6-phosphate; Neu5Ac-9P, N-acetylneuraminic acid 9-phosphatase; Neu5Ac, N-acetylneuraminic acid; CMP, cytidine 5′-monophosphate; CoA, coenzyme A; ADP, adenosine diphosphate; ATP, adenosine triphosphate; PPi, inorganic pyrophosphate; UDP, uridine diphosphate; Pi, inorganic phosphate

Automatic matches of the figure's words to Homo sapiens gene names (unchecked): UAP1, NAGK, PGM3, RENBP, GPI, GFPT1, MPI, AMDHD2, NANS, NPL, NANP, GNE, SLC17A5, CMAS, SLC35A1
